# DPP1 (Diacylglycerol pyrophosphate phosphatase 1, Q05521), Saccharomyces cerevisiae S288c

Lipid metabolism enzyme curated in SwissLipids (SLP:000000057). Curated reactions: 2.

- 1,2-diacyl-sn-glycero-3-phosphate + H2O => phosphate + 1,2-diacyl-sn-glycerol [RHEA:27430]
- H2O + 1,2-diacyl-sn-glycerol 3-diphosphate => phosphate + H+ + 1,2-diacyl-sn-glycero-3-phosphate [RHEA:27450]